Relations of Homo sapiens OVCH2 in Comparative Toxicogenomics Database, through Pathway Commons

OVCH2 is affected by Lactic Acid [PMID 30851411]; benzo[a]pyrene [PMID 27901495]; ethylparaben [PMID 37690743]; sodium arsenite [PMID 34032870].